Examples of network refinements and reannotations
Comparative Metabolic Systems Analysis of Pathogenic Burkholderia. Jennifer A. Bartell, et al. J Bacteriol. 2014 Jan;196(2):210-226. PMC3911241, F4

Examples of network refinements and reannotations. (A) Both B. cenocepacia (BC) and B. multivorans (BM) genomes include genes that allow for the degradation of ectoine. BCAS0031 and Bmul_6140, the products of which are currently annotated as hypothetical proteins, were identified as orthologs of Helo_3661 in H. elongata, which encodes DoeD. (B) Curation of the tryptophan degradation pathway identified a gap for the essential reaction catalyzed by Kmo, which led to the addition of Kmo to both iBC and iBM without an assigned gene. The gene for HaaO was present only in B. cenocepacia and allows for the synthesis of quinolinate. (C) B. cenocepacia has the rhlABC genes necessary for rhamnolipid synthesis, while B. multivorans does not. Abbreviations: DoeA, ectoine hydrolase; DoeB, N-α-acetyl-l-2,4-diaminobutyric acid deacetylase; DoeC, aspartate-semialdehyde dehydrogenase; DoeD, diaminobutyric acid transaminase; KynA, tryptophan 2,3-dioxygenase (EC 1.13.11.11); KynB, kynurenine formamidase (EC 3.5.1.9); KynU, kynureninase (EC 3.7.1.3); Kmo, kynurenine 3-monooxygenase (EC 1.14.13.9); HaaO, 3-hydroxyanthranilate-3,4-dioxygenase (EC 1.13.11.6); RhlA, rhamnosyltransferase chain A; RhlB, rhamnosyltransferase chain B; RhlC, rhamnosyltransferase chain 2.

Automatic matches of the figure's words to Homo sapiens gene names (unchecked): KMO, KYNU, HAAO
